his-48 (WB:WBGene00001922)
GO-CAM causal activity model. Organism: Caenorhabditis elegans.

Annotated activities:
- his-48 acts in innate immune response [PMID 16968778]